Reaction: Phosphatidylethanolamine(18:1(9Z)/18:0) (MNXM1093878) + CoA (MNXM727276) = octadecanoyl-CoA (MNXM1104352) + 1-Oleoylglycerophosphoethanolamine (Delta 9) (MNXM9584)
Not balanced or not checked.
Compounds:
- Phosphatidylethanolamine(18:1(9Z)/18:0) (MNXM1093878; biggM:pe1819Z180)
- CoA (MNXM727276; chebi:57287), C21H32N7O16P3S, charge -4, SMILES CC(C)(COP(=O)([O-])OP(=O)([O-])OC[C@H]1O[C@@H](N2C=NC3=C2N=CN=C3N)[C@H](O)[C@@H]1OP(=O)([O-])[O-])[C@@H](O)C(=O)NCCC(=O)NCCS
- octadecanoyl-CoA (MNXM1104352; chebi:57394), C39H66N7O17P3S, charge -4, SMILES CCCCCCCCCCCCCCCCCC(=O)SCCNC(=O)CCNC(=O)[C@H](O)C(C)(C)COP(=O)([O-])OP(=O)([O-])OC[C@H]1O[C@@H](N2C=NC3=C2N=CN=C3N)[C@H](O)[C@@H]1OP(=O)([O-])[O-]
- 1-Oleoylglycerophosphoethanolamine (Delta 9) (MNXM9584; biggM:peole_hs), C23H46NO7P, charge 0, SMILES CCCCCCCC/C=C/CCCCCCCC(=O)OCC(O)COP(=O)(O)OCCN

The same reaction in each source database:
- BiGG: Coenzyme A + Phosphatidylethanolamine(18:1(9Z)/18:0) = Octadecanoyl-coa + 1-Acyl-sn-glycero-3-phosphoethanolamine (n-C18:1)

Names: 2-lysophosphatidylethanolamine O-acyl transferase (18:1(9Z)/18:0)

Source identifiers: BiGG LPEAT_OLE_STC_sn2_c
MetaNetX MNXR159414
